# Proton glutamate symport protein (gltP, b4077, UniProt P21345); also called Glutamate-aspartate carrier protein

Organism: Escherichia coli K-12 MG1655
Location: Cell inner membrane; Multi-pass membrane protein
General function: Involved in sodium:dicarboxylate symporter activity
Specific function: This carrier protein is part of the Na(+)-independent, binding-protein-independent glutamate-aspartate transport system

## Pathways
D-Glutamine and D-glutamate metabolism (ec00471); Glutathione metabolism (ec00480); Lysine biosynthesis (ec00300)

## Metabolites
Hydrogen ion; L-Aspartic acid; L-Glutamate

## Gene Ontology
Component: cell part; membrane
Function: carboxylic acid transmembrane transporter activity; dicarboxylic acid transmembrane transporter activity; organic acid transmembrane transporter activity; sodium:dicarboxylate symporter activity; substrate-specific transmembrane transporter activity; transmembrane transporter activity; transporter activity
Process: carboxylic acid transport; dicarboxylic acid transport; establishment of localization; organic acid transport; transport

## References
PMID 8265357, PMID 9278503, PMID 15919996, PMID 16738553, PMID 1551855, PMID 1971622